Organism: Pseudothermotoga lettingae (strain ATCC BAA-301 / DSM 14385 / NBRC 107922 / TMO) (Thermotoga lettingae)

Member: Bifunctional protein GlmU, gene glmU (Tlet_0451), UniProt A8F4D4, EC 2.7.7.23, 2.3.1.157
  alpha-D-glucosamine 1-phosphate + acetyl-CoA = N-acetyl-alpha-D-glucosamine 1-phosphate + CoA + H(+) [RHEA:13725]
  N-acetyl-alpha-D-glucosamine 1-phosphate + UTP + H(+) = UDP-N-acetyl-alpha-D-glucosamine + diphosphate [RHEA:13509]
  Cofactors: Mg(2+)
  Location: Cytoplasm
  Function: Catalyzes the last two sequential reactions in the de novo biosynthetic pathway for UDP-N-acetylglucosamine (UDP-GlcNAc). The C-terminal domain catalyzes the transfer of acetyl group from acetyl coenzyme A to glucosamine-1-phosphate (GlcN-1-P) to produce N-acetylglucosamine-1-phosphate (GlcNAc-1-P), which is converted into UDP-GlcNAc by the transfer of uridine 5-monophosphate (from uridine 5-triphosphate), a reaction catalyzed by the N-terminal domain.
  Evidence for the pathway: by sequence model

Pathway: LPS lipid A biosynthesis (bacterial outer membrane biogenesis) in Pseudothermotoga lettingae (strain ATCC BAA-301 / DSM 14385 / NBRC 107922 / TMO) (Thermotoga lettingae).
